(5S,12S)-dihydroxy-(6E,10E,12E,14Z)-eicosatetraenoate + NADP(+) = 12-oxo-(5S)-hydroxy-(6E,8E,10E,14Z)-eicosatetraenoate + NADPH + H(+)
Rhea reaction RHEA:51212

Left side:
- (5S,12S)-dihydroxy-(6E,10E,12E,14Z)-eicosatetraenoate [Δ6-trans-12-epi-leukotriene B4(1−)]: CHEBI:133975; formula C20H31O4, charge -1; SMILES CCCCC/C=C\C[C@H](O)/C=C/C=C/C=C/[C@@H](O)CCCC(=O)[O-]
- NADP(+) [NADP(3−)]: CHEBI:58349; formula C21H25N7O17P3, charge -3; SMILES NC(=O)c1ccc[n+]([C@@H]2O[C@H](COP(=O)([O-])OP(=O)([O-])OC[C@H]3O[C@@H](n4cnc5c(N)ncnc54)[C@H](OP(=O)([O-])[O-])[C@@H]3O)[C@@H](O)[C@H]2O)c1
Right side:
- 12-oxo-(5S)-hydroxy-(6E,8E,10E,14Z)-eicosatetraenoate [12-oxo-6-trans-leukotriene B4(1−)]: CHEBI:133974; formula C20H29O4, charge -1; SMILES CCCCC/C=C\CC(=O)/C=C/C=C/C=C/[C@@H](O)CCCC(=O)[O-]
- NADPH [NADPH(4−)]: CHEBI:57783; formula C21H26N7O17P3, charge -4; SMILES NC(=O)C1=CN([C@@H]2O[C@H](COP(=O)([O-])OP(=O)([O-])OC[C@H]3O[C@@H](n4cnc5c(N)ncnc54)[C@H](OP(=O)([O-])[O-])[C@@H]3O)[C@@H](O)[C@H]2O)C=CC1
- H(+) [hydron]: CHEBI:15378; formula H, charge 1; SMILES [H+]
Reaction SMILES (left to right): CCCCC/C=C\C[C@H](O)/C=C/C=C/C=C/[C@@H](O)CCCC(=O)[O-].NC(=O)C1=CC=C[N+]([C@@H]2O[C@H](COP(=O)([O-])OP(=O)([O-])OC[C@H]3O[C@@H](N4C=NC5=C4N=CN=C5N)[C@H](OP(=O)([O-])[O-])[C@@H]3O)[C@@H](O)[C@H]2O)=C1>>CCCCC/C=C\CC(=O)/C=C/C=C/C=C/[C@@H](O)CCCC(=O)[O-].NC(=O)C1=CN([C@@H]2O[C@H](COP(=O)([O-])OP(=O)([O-])OC[C@H]3O[C@@H](N4C=NC5=C4N=CN=C5N)[C@H](OP(=O)([O-])[O-])[C@@H]3O)[C@@H](O)[C@H]2O)C=CC1.[H+]
Status: approved, chemically balanced.

Enzymes curated in Swiss-Prot (7 proteins, 7 organisms):
- Sus scrofa (Pig): PTGR1, Prostaglandin reductase 1 (Q29073; physiological direction left-to-right; experimental; PMID:8394361)
- Bos taurus (Bovine): PTGR1, Prostaglandin reductase 1 (Q3SZJ4; physiological direction left-to-right; by similarity)
- Cavia porcellus (Guinea pig): Ptgr1, Prostaglandin reductase 1 (Q9EQZ5; physiological direction left-to-right; by similarity)
- Homo sapiens (Human): PTGR1, Prostaglandin reductase 1 (Q14914; physiological direction left-to-right; by similarity)
- Mus musculus (Mouse): Ptgr1, Prostaglandin reductase 1 (Q91YR9; physiological direction left-to-right; by similarity)
- Oryctolagus cuniculus (Rabbit): PTGR1, Prostaglandin reductase 1 (Q28719; physiological direction left-to-right; by similarity)
- Rattus norvegicus (Rat): Ptgr1, Prostaglandin reductase 1 (P97584; physiological direction left-to-right; by similarity)

Literature: PMID:8394361
